# MAP2K1 mutation
KEGG variant 5604v1, Homo sapiens
Type: Gain of function
Gene: MAP2K1  dual specificity mitogen-activated protein kinase kinase 1 isoform 1

## Variations
* mutations; OmimVar: 176872

## Networks
* MAPK signaling (nt06526)

## Diseases
* Cardiofaciocutaneous syndrome (H01745)
* Melorheostosis (H02631)

## References
* Tartaglia M et al. The molecular genetics of RASopathies: An update on novel disease genes and new disorders. Am J Med Genet C Semin Med Genet 190:425-439 (2022) doi:10.1002/ajmg.c.32012
* Riller Q and Rieux-Laucat F. RASopathies: From germline mutations to somatic and multigenic diseases. Biomed J 44:422-432 (2021) doi:10.1016/j.bj.2021.06.004
